Pathway: nitrate reduction (assimilation)
Organism: Escherichia coli (strain K12)

Class: Nitrogen metabolism

Member: Nitrite reductase (NADH) large subunit, gene nirB (b3365), UniProt P08201, EC 1.7.1.15
  NH4(+) + 3 NAD(+) + 2 H2O = nitrite + 3 NADH + 5 H(+) [RHEA:24628]
  Cofactors: siroheme, [2Fe-2S] cluster, [4Fe-4S] cluster, FAD
Member: Cytochrome c-552, gene nrfA (b4070), UniProt P0ABK9, EC 1.7.2.2
  6 Fe(III)-[cytochrome c] + NH4(+) + 2 H2O = 6 Fe(II)-[cytochrome c] + nitrite + 8 H(+) [RHEA:13089] PMID:11863430, PMID:18311941, PMID:20629638, PMID:9593308
  Cofactors: Ca(2+), heme c
  Regulation: Subject to competitive inhibition by sulfite.
  Location: Periplasm
  Evidence for the pathway: curator inference (PMID:7934939)
